Nitrate reduction (denitrification) in Brucella melitensis biotype 1 (strain ATCC 23456 / CCUG 17765 / NCTC 10094 / 16M)

Class: Nitrogen metabolism

Sub-pathway: dinitrogen from nitrate
Step 4 of 4: Nitrous-oxide reductase, gene nosZ (BMEII0973/BMEII0974), UniProt Q8YBC6, EC 1.7.2.4
  N2 + 2 Fe(III)-[cytochrome c] + H2O = nitrous oxide + 2 Fe(II)-[cytochrome c] + 2 H(+) [RHEA:43108]
  Cofactors: binuclear copper center (CuA), [4Cu-S] cluster, Ca(2+)
  Location: Periplasm
